# ATR-ATRIP complex

Organism: Homo sapiens
Source: CORUM
Purification: molecular sieving; chromatography technology
Reference: PMID 14724280

ATR and ATRIP associate with chromatin in vivo, and they exist as a large molecular weight complex that can bind single-stranded (ss)DNA cellulose in vitro. Neither ATR nor ATRIP are able to bind DNA individually, nor do they bind DNA in a cooperative manner.

Subunits (2):
- ATRIP (ATR interacting protein): ATR-interacting protein
- ATR (ATR checkpoint kinase): Serine/threonine-protein kinase ATR

Functions: cell cycle checkpoint signaling; DNA binding; nucleus; DNA damage response
